1,2,3,4,6,7,8-heptachlorodibenzofuran
Rattus norvegicus, Comparative Toxicogenomics Database, MeSH C473650

1,2,3,4,6,7,8-heptachlorodibenzofuran analog results in increased expression of mRNA:
- Cyp1a1, Cyp1b1 (PMID 25654323)

1,2,3,4,6,7,8-heptachlorodibenzofuran results in increased expression of mRNA:
- Cyp1a1, Cyp1b1 (PMID 25654323)

1,2,3,4,6,7,8-heptachlorodibenzofuran analog results in increased activity of protein:
- Ahr (PMID 25654323)

1,2,3,4,6,7,8-heptachlorodibenzofuran results in increased activity of protein:
- Ahr (PMID 25654323)

1,2,3,4,6,7,8-heptachlorodibenzofuran analog results in increased expression of protein:
- Cyp1a1 (PMID 25654323)

1,2,3,4,6,7,8-heptachlorodibenzofuran results in increased expression of protein:
- Cyp1a1 (PMID 25654323)

Interactions in context:
- 1,2,3,4,6,7,8-heptachlorodibenzofuran binds to and results in increased activity of AHR protein (PMID 12850102)
